Septin-4 (gene SEPTIN4, UniProt O43236, HMDBP14464); also called Apoptosis-related protein in the TGF-beta signaling pathway, Bradeion beta, Brain protein H5, CE5B3 beta, Cell division control-related protein 2, Cerebral protein 7, Peanut-like protein 2, ARTS, hCDCREL-2

Organism: Homo sapiens
Specific function: Filament-forming cytoskeletal GTPase (By similarity). Plays an important role in male fertility and sperm motility (By similarity). During spermiogenesis, essential for the establishment of the annulus (a fibrous ring structure connecting the midpiece and the principal piece of the sperm flagellum) which is a requisite for the structural and mechanical integrity of the sperm (By similarity).Required for the induction of cell death mediated by TGF-beta and possibly by other apoptotic stimuli (PubMed:11146656, PubMed:15837787). Induces apoptosis through binding and inhibition of XIAP resulting in significant reduction in XIAP levels, leading to caspase activation and cell death (PubMed:15029247).
Domains: Septin (PF00735)

Pathways
Apoptosis (map04210); Apoptosis - multiple species (map04215)

Associated metabolites
TGF-beta

Gene Ontology
Biological process: cell differentiation; spermatogenesis; regulation of apoptotic process; positive regulation of apoptotic process; apoptotic process; positive regulation of intrinsic apoptotic signaling pathway; cellular protein localization; regulation of exocytosis; positive regulation of protein ubiquitination; cytoskeleton-dependent cytokinesis
Cellular component: cytosol; mitochondrion; nucleus; mitochondrial outer membrane; microtubule cytoskeleton; nucleoplasm; synaptic vesicle; cell division site; septin complex; septin ring; sperm annulus
Molecular function: magnesium ion binding; GTPase activity; identical protein binding; GTP binding; structural molecule activity; molecular adaptor activity

References
PMID 14702039, PMID 15489334, PMID 16625196, PMID 18318008, PMID 15915442, PMID 24275569, PMID 9889007, PMID 11167005, PMID 11146656, PMID 11511094, PMID 15116257, PMID 15837787, PMID 17546647, PMID 15029247, PMID 25588830